Aclacinomycin T (cpd19897) in ModelSEED biochemistry

formula C30H36NO10, charge 1, mass 569.0; SMILES CC[C@@]1(O)C[C@H](O[C@H]2C[C@H]([NH+](C)C)[C@H](O)[C@H](C)O2)c2c(cc3c(c2O)C(=O)c2c(O)cccc2C3=O)[C@H]1C(=O)OC; InChIKey LJZPVWKMAYDYAS-QKKPTTNWSA-O

Synonyms: (1R,2R,4S)-2-ethyl-2,7-dihydroxy-1-(methoxycarbonyl)-6,11-dioxo-4-{[2,3,6-trideoxy-3-(dimethylazaniumyl)-alpha-L-lyxo-hexopyranosyl]oxy}-1,2,3,4,6,11-hexahydrotetracen-5-olate; Rhodosaminyl-aklavinone

KEGG C18634; MetaCyc CPD-15541; ChEBI 77979

Formed in:
- Aklavinone + dTDP-L-rhodosamine <=> H+ + dTDP + Aclacinomycin T (rxn16172, EC 2.4.1.-, 2.4.1.326)
Consumed in:
- Aclacinomycin T + dTDP-L-2-deoxyfucose <=> H+ + dTDP + Aclacinomycin S (rxn16173, EC 2.4.1.-, 2.4.1.327)
- H2O + Aclacinomycin T <=> H+ + Methanol + 15-Demethylaclacinomycin T (rxn40316, EC 3.1.1.95)